Bioinformatics and Genomic Analyses of the Suitability of Eight Riboswitches for Antibacterial Drug Targets
Bioinformatics and Genomic Analyses of the Suitability of Eight Riboswitches for Antibacterial Drug Targets. Nikolet Pavlova, et al. Antibiotics (Basel). 2022 Sep;11(9):1177. PMC9495176, F6

Metabolic pathways of glucose. The ten enzymes involved in the serine, glycine, and sarcosine metabolic pathway are in gray rectangles.

Possible Homo sapiens genes, matched automatically to the figure's text: PHGDH, GCSH, GLYAT, SHMT1, GLDC, GNMT, SARDH, DMGDH
